Organism: Homo sapiens

Complexes listed under this subunit:
AMY1_receptor: [this subunit], CALCR [CellChatDB, CellPhoneDB, ComplexPortal, Guide2Pharma; PMID 12565884, 15692146, 14722252, 11023820, 11033437, 14755292, 26125036, 21658025, 24169554]

Subunit: RAMP1